aloe emodin
Danio rerio, Comparative Toxicogenomics Database, MeSH C518327

Aloe emodin results in increased expression of mRNA:
- akt1s1, baxa, casp2, casp3a, ikbkb, map2k4a, map3k5, mapk10, mapk8b, mapk9, pdk1, pik3r1, rela, tnfa, tp53 (PMID 30771440)

Aloe emodin results in increased expression of protein:
- rela, tp53 (PMID 30771440)

Aloe emodin results in decreased expression of mRNA:
- bcl2a (PMID 30771440)

Effects on cell and tissue processes:
- aloe emodin results in increased apoptotic process, in Liver (PMID 30771440)
- aloe emodin results in increased apoptotic process, in Yolk Sac (PMID 30771440)
